MNXR198266: Methylcatechol 2,3-dioxygenase

Reaction: 3-methylcatechol (MNXM1064) + O2 (MNXM735438) = (2Z,4E)-2-hydroxy-6-oxohepta-2,4-dienoate (MNXM1363900) + H(+) (MNXM1)
Mass and charge balanced.
Compounds:
- 3-methylcatechol (MNXM1064; chebi:18404), C7H8O2, charge 0, SMILES CC1=CC=CC(O)=C1O
- O2 (MNXM735438; chebi:15379), O2, charge 0, SMILES O=O
- (2Z,4E)-2-hydroxy-6-oxohepta-2,4-dienoate (MNXM1363900; chebi:144490), C7H7O4, charge -1, SMILES CC(=O)/C=C/C=C(\O)C(=O)[O-]
- H(+) (MNXM1; mnx:PROTON), H, charge 1, SMILES [H+]
EC numbers: 1.13.11.2 (catechol 2,3-dioxygenase)

The same reaction in each source database:
- MetaCyc CATECHOL-2-3-DIOXYGENASE-RXN (Methylcatechol 2,3-dioxygenase): 3-methylcatechol + dioxygen => (2Z,4E)-2-hydroxy-6-oxohepta-2,4-dienoate + H+
